MAGI3 (Homo sapiens): relations recorded in Comparative Toxicogenomics Database
This database curates links between chemicals and genes. Its gene-to-gene pairs are inferred by rule, often only because both genes are linked to the same chemical, so the cited papers may not show a direct effect.

MAGI3 has its expression controlled by NOG [PMID 27188386].
MAGI3 is affected by CGP 52608 [PMID 28238834]; FR900359 [PMID 37730182]; Lactic Acid [PMID 30851411]; aflatoxin B1 [PMID 20106945, 22100608, 27153756]; benzo[a]pyrene [PMID 19770486, 20106945, 21632981]; caffeine [PMID 35688186]; cisplatin [PMID 27392435]; crocidolite asbestos [PMID 29523930]; cyclosporin A [PMID 25562108]; dorsomorphin [PMID 27188386]; doxorubicin [PMID 29803840]; entinostat [PMID 26272509, 27188386]; leflunomide [PMID 28988120]; nickel sulfate [PMID 22714537]; perfluorononanoic acid [PMID 32588087]; phenylmercury acetate [PMID 26272509, 27188386]; quercetin [PMID 21632981]; sulforaphane [PMID 31838189]; urethane [PMID 28818685]; valproic acid [PMID 25979313]; vorinostat [PMID 27188386].
MAGI3 is in a complex with RORA.